L-rhamnose metabolism in Phocaeicola vulgatus (strain ATCC 8482 / DSM 1447 / JCM 5826 / CCUG 4940 / NBRC 14291 / NCTC 11154) (Bacteroides vulgatus)

Class: Carbohydrate metabolism

Member: L-rhamnose mutarotase, gene rhaM (BVU_0150), UniProt A6KWR4, EC 5.1.3.32
  alpha-L-rhamnose = beta-L-rhamnose [RHEA:25584]
  Location: Cytoplasm
  Function: Involved in the anomeric conversion of L-rhamnose.
  Evidence for the pathway: by sequence model
